Reaction: 2 Reduced acceptor + 4 S-adenosyl-L-methionine + 2 2,3-Bis-(O-phytanyl)-sn-glycero-phospholipid = 4 5'-deoxyadenosine + Glycerol dibiphytanyl glycerol tetraether phospholipid + 4 L-methionine + 2 Acceptor
Not balanced or not checked.

The same reaction in each source database:
- KEGG: 2 2,3-Bis-(O-phytanyl)-sn-glycero-phospholipid + 4 S-Adenosyl-L-methionine + 2 Reduced acceptor <=> Glycerol dibiphytanyl glycerol tetraether phospholipid + 4 L-Methionine + 4 5'-Deoxyadenosine + 2 Acceptor

Names: a 2,3-bis-O-phytanyl-sn-glycero-phospholipid:S-adenosyl-L-methionine,acceptor oxidoreductase (cyclyzing); tetraether lipid synthase
EC numbers: 1.21.98.5 (tetraether lipid synthase)
Source identifiers: KEGG R13130
MetaNetX MNXR199186
